Organism: Cupriavidus necator (strain ATCC 17699 / DSM 428 / KCTC 22496 / NCIMB 10442 / H16 / Stanier 337) (Ralstonia eutropha)

Sub-pathway: glycine from L-serine
Step 1 of 1: Serine hydroxymethyltransferase, gene glyA (H16_A2834), UniProt Q0K7W0, EC 2.1.2.1
  (6R)-5,10-methylene-5,6,7,8-tetrahydrofolate + glycine + H2O = (6S)-5,6,7,8-tetrahydrofolate + L-serine [RHEA:15481]
  Cofactors: pyridoxal 5'-phosphate
  Location: Cytoplasm
  Function: Catalyzes the reversible interconversion of serine and glycine with tetrahydrofolate (THF) serving as the one-carbon carrier. This reaction serves as the major source of one-carbon groups required for the biosynthesis of purines, thymidylate, methionine, and other important biomolecules. Also exhibits THF-independent aldolase activity toward beta-hydroxyamino acids, producing glycine and aldehydes, via a retro-aldol mechanism.
  Evidence for the pathway: by sequence model

Pathway: glycine biosynthesis (amino-acid biosynthesis) in Cupriavidus necator (strain ATCC 17699 / DSM 428 / KCTC 22496 / NCIMB 10442 / H16 / Stanier 337) (Ralstonia eutropha).
